Resf1 (MGI:MGI:1914496)
GO-CAM causal activity model. Organism: Mus musculus.

Annotated activities:
- Resf1 acts causally upstream of or within response to bacterium [expression pattern: PMID 23012479]